Pathway: FAD biosynthesis
Organism: Chlamydomonas reinhardtii (Chlamydomonas smithii)

Class: Cofactor biosynthesis

Sub-pathway: FAD from FMN
Step 1 of 1: Bifunctional cytosolic FAD synthase/FAD diphosphatase, gene FADS1, UniProt A0A2K3D179, EC 2.7.7.2, 3.6.1.18
  FMN + ATP + H(+) = FAD + diphosphate [RHEA:17237] PMID:36273586
  FAD + H2O = FMN + AMP + 2 H(+) [RHEA:13889] PMID:36273586
  Cofactors: Co(2+), Mg(2+), Mn(2+)
  Location: Cytoplasm, cytosol
  Function: This enzyme has two activities: FAD synthase and FAD diphosphatase activity (PubMed:36273586). Catalyzes the adenylation of flavin mononucleotide (FMN) to form flavin adenine dinucleotide (FAD) coenzyme (PubMed:36273586). Also exhibits FAD diphosphatase activity (PubMed:36273586).
  Evidence for the pathway: experimental (PMID:36273586)
